CCL8: innate immunity interactions
Curated in InnateDB. Organism: Homo sapiens.

- CCBP2 interacts with CCL8 (physical association). competition binding, ovary cell line, PMID 9405404
- CCL2 interacts with CCL8 (physical association). mass spectrometry studies of complexes, PMID 16803905; nuclear magnetic resonance, PMID 16803905
- CCL8 interacts with BCL6 (physical association; CCL8 dna). chromatin immunoprecipitation assay, epithelial cell of lung, lung adenocarcinoma cell line, PMID 21801248
- CCL8 interacts with CCRL1 (physical association). biochemical, PMID 10734104; competition binding, precursor B cell, PMID 10734104
- CCL8 interacts with Darc (physical association). competition binding, endothelial cell line, PMID 13679391
- CCL8 interacts with STAT6 (physical association; CCL8 dna). chromatin immunoprecipitation assay, epithelial cell of lung, lung adenocarcinoma cell line, PMID 21801248
- CCL8 physically associates with CCL8 (physical association). mass spectrometry studies of complexes, PMID 16803905
- CCR1 interacts with CCL8 (physical association). competition binding, kidney cell line, PMID 9115216; biochemical, PMID 9115216
- CCR2 physically interacts with CCL8 (physical interaction). competition binding, kidney cell line, PMID 9115216
- CCR5 interacts with CCL8 (physical association). biochemical, PMID 9468473; biochemical, PMID 10477718; competition binding, epithelial cell, ovary, PMID 10477718
- CCR5 physically interacts with CCL8 (physical interaction). competition binding, ovary cell line, PMID 10477718
- Cleavage reaction involving MMP12 and CCL8 (protein cleavage; MMP12 as enzyme, CCL8 as enzyme target). protease assay, PMID 18660381
- VCAN interacts with CCL8 (physical association). solid phase assay, PMID 11083865